ESX secretion system protein EccC
KEGG ortholog K27086
Symbol: eccC

[Functional classification]
- KEGG Orthology (KO) > Brite Hierarchies > Protein families: signaling and cellular processes > Secretion system
- Secretion system > Type VII secretion system > ESX secretion system protein

[Genes in model organisms]
- Mycobacterium tuberculosis H37Rv: eccC3, eccC5, eccC4, eccCa1, eccCb1

[Cross-references]
- COG: COG1674
- TC: 3.A.24.1 3.A.24.3 3.A.24.4 3.A.24.5

[References]
- Bitter W et al. Systematic genetic nomenclature for type VII secretion systems. PLoS Pathog 5:e1000507 (2009) doi:10.1371/journal.ppat.1000507
